Pullulanase A (gene SPUA, UniProt Q9F930, HMDBP12359); also called Alpha-dextrin endo-1,6-alpha-glucosidase, Pullulan 6-glucanohydrolase

Organism: Streptococcus pneumoniae
EC: 3.2.1.41
Specific function: Virulence factor (By similarity). Involved in the degradation of glycogen of the mammalian host cells. Hydrolyzes the alpha-1,6-branchpoints of glycogen (By similarity). Hydrolyzes pullulan (PubMed:11083842). Does not hydrolyze dextran. Binds to mouse lung alveolar type II cells that are rich in glycogen stores. Is an alpha-glucan-specific carbohydrate-binding protein, which binds to amylose (pure alpha-(1,4)-linked glucose), amylopectin (alpha-(1,4)-linked glucose with alpha-(1,6) branch points), pullulan (linear polymer of mixed alpha-(1,4)- and alpha-(1,6)-linked glucose) and glycogen (similar to amylopectin with more frequent alpha-(1,6) branch points) in vitro. Does not bind to dextran (a linear polymer of alpha-(1,6)-linked glucose) (By similarity).
Domains: Alpha-amylase (PF00128), Isoamylase_N (PF02922), Gram_pos_anchor (PF00746), YSIRK_signal (PF04650), PUD (PF03714), SpuA_C (PF18033)

Associated metabolites
Dextran

Gene Ontology
Biological process: pathogenesis; carbohydrate metabolic process
Cellular component: cell wall; cell surface; extracellular region
Molecular function: pullulanase activity; metal ion binding; carbohydrate binding

References
PMID 11083842